Organism: Bacillus subtilis (strain 168)

Sub-pathway: L-seryl-tRNA(Sec) from L-serine and tRNA(Sec)
Step 1 of 1: Serine--tRNA ligase, gene serS (BSU00130), UniProt P37464, EC 6.1.1.11
  tRNA(Ser) + L-serine + ATP = L-seryl-tRNA(Ser) + AMP + diphosphate + H(+) [RHEA:12292]
  tRNA(Sec) + L-serine + ATP = L-seryl-tRNA(Sec) + AMP + diphosphate + H(+) [RHEA:42580]
  Location: Cytoplasm
  Evidence for the pathway: by sequence model

Pathway: selenocysteinyl-tRNA(Sec) biosynthesis (aminoacyl-trna biosynthesis) in Bacillus subtilis (strain 168).
